MNXR135714: 3-oxoacyl-[acyl-carrier-protein] synthase (n-C18:0)

Reaction: CO2 (MNXM13) + 3-Oxooctadecanoyl-[acyl-carrier protein] (MNXM3491) + ACP (MNXM740696) = O-(S-hexadecanoylpantetheine-4'-phosphoryl)-L-serine residue (MNXM728537) + Malonyl-acyl-carrierprotein- (MNXM731940)
Not balanced or not checked.
Compounds:
- CO2 (MNXM13; chebi:16526), CO2, charge 0, SMILES O=C=O
- 3-Oxooctadecanoyl-[acyl-carrier protein] (MNXM3491; biggM:3ooctdACP), C29H53N2O9PS*, charge -1, SMILES [*]OP(=O)([O-])OCC(C)(C)C(O)C(=O)NCCC(=O)NCCSC(=O)CC(=O)CCCCCCCCCCCCCCC
- ACP (MNXM740696; seedM:cpd11493)
- O-(S-hexadecanoylpantetheine-4'-phosphoryl)-L-serine residue (MNXM728537; chebi:78483), C30H55N3O9PS*2, charge -1, SMILES [*]N[C@@H](COP(=O)([O-])OCC(C)(C)[C@@H](O)C(=O)NCCC(=O)NCCSC(=O)CCCCCCCCCCCCCCC)C([*])=O
- Malonyl-acyl-carrierprotein- (MNXM731940; seedM:cpd11492)
EC numbers: 2.3.1.41 (beta-ketoacyl-[acyl-carrier-protein] synthase I)

The same reaction in each source database:
- ModelSEED rxn08001 (3-oxoacyl-[acyl-carrier-protein] synthase (n-C18:0); 3OAS180): Malonyl-acyl-carrierprotein- + Palmitoyl-ACP = CO2 + ACP + 3-Oxooctadecanoyl-[acyl-carrier protein]
